Curated chemical-gene interactions, Comparative Toxicogenomics Database
Organism: Mus musculus

The compound results in increased expression of mRNA:
- C1qb, C3ar1, Cc2d2b, Ccl3, Ccl4, Ccl7, Ccl8, Ccr1, Ccr2, Ccr5, Cd177, Cd300lf, Cd33, Cfb, Cfl1, Chil3, Csf3, Csta3, Cstdc4, Cxcl1, Cxcl2, Cxcl3, Cxcl5, Cxcr2, Cxcr4, Cysltr1, Fgf23, Fos, Hif1a, Hsp90aa1, Hsp90b1, Hspa12b, Hspa13, Hspa5, Hspb1, Hspb7, Hspd1-ps4, Il19, Il1b, Il1r1, Il24, Il6, Ltb4r1, Masp1, Mmp13, Mmp1b, Mrc1, Mrgpra2a, Msr1, Myd88, Nlrp3, Osm, Pf4, Plaat5, Plaur, Plcb1, Prl7b1, Prl8a9, Prok2, Ptgfr, Ptx3, Reg3g, Retnlg, Saa1, Saa2, Saa3, Serpina3m, Sirpb1b, Sirpb1c, Slc13a3, Slc39a12, Slfn1, Slfn4, Tbpl2, Tgfb1, Timp1, Tlr1, Tlr4, Tlr8, Tnfsf11, Tnfsf14, Tpsab1 (PMID 37914412)
- Alox5, Cat, Gstp1, Lta4h, Ltc4s, Mgst2, Ptgds, Ptges2, Ptgs2, Sod1, Txnrd1 (PMID 20382172)
- Cxcl10, Il1a, Irf3, Tnf (PMID 32142722)
- Nos2, Sod2, Tnfrsf1a (PMID 21070800)
- Cav1 (PMID 21457723)
- Ccl2 (PMID 22446026)

The compound results in increased expression of protein:
- Atm, Cgas, Cox4i1, Pdp1, Phb1 (PMID 32142722)
- Hsp90aa1, Hspa1a, Hspa5, Il6, Nlrp3 (PMID 37914412)
- Alox5, Lta4h, Ptgs2, Sod1 (PMID 20382172)
- Cybb, Icam1, Mpo, Pdpn (PMID 21061449)
- Ccl2, Chil3, Sod2 (PMID 21070800)
- Cav1, Hspb1 (PMID 21457723)
- Ccna2, Ccnb1 (PMID 20469912)
- Cxcl1, Il1b (PMID 29535050)
- Mmp9, Nos2 (PMID 21722719)
- Lcn2 (PMID 22446026)

The compound results in decreased expression of mRNA:
- Bcl6, H2-Eb1, Hdac4, Hspa12a, Hspe1-ps3, Il18, Il1a, Ltb4r2, Mafg, Map3k1, Max, Mef2c, Nod1, Ptgs1, Retnla (PMID 37914412)
- Cx3cl1, Gja1, Gjb1, Ogg1, Panx1, Panx3 (PMID 32142722)
- Ptges, Sod2 (PMID 20382172)

The compound results in increased phosphorylation of protein:
- Atm, Atr, Cdc25a, Cdc25c, Cdk1, Cdk2, Chek1, Chek2 (PMID 20469912)
- Irf3, Sting1 (PMID 32142722)
- H2ax (PMID 21722719)

The compound results in increased expression of protein modified form:
- Casp3, Parp1 (PMID 20469912)
- H2ax (PMID 32142722)

The compound results in increased cleavage of protein:
- Casp1, Casp3 (PMID 37914412)

The compound results in increased activity of protein:
- Casp3 (PMID 20469912)

The compound results in decreased expression of protein:
- Ogg1 (PMID 32142722)

The compound results in decreased activity of protein:
- Por (PMID 20561902)

Interactions in context:
- SB 203580 inhibits the reaction [the compound results in increased expression of ALOX5 mRNA] (PMID 20382172)
- Acetylcysteine inhibits the reaction [the compound results in increased expression of ATM protein] (PMID 32142722)
- hydrazine inhibits the reaction [the compound results in increased expression of ATM protein] (PMID 32142722)
- SNX-5422 inhibits the reaction [the compound results in increased cleavage of CASP1 protein] (PMID 37914412)
- SNX-5422 inhibits the reaction [the compound results in increased cleavage of CASP3 protein] (PMID 37914412)
- tanespimycin inhibits the reaction [the compound results in increased cleavage of CASP3 protein] (PMID 37914412)
- SB 203580 inhibits the reaction [the compound results in increased expression of CAV1 mRNA] (PMID 21457723)
- SB 203580 inhibits the reaction [the compound results in increased expression of CAV1 protein] (PMID 21457723)
- SNX-5422 inhibits the reaction [the compound results in increased expression of CCL2 mRNA] (PMID 37914412)
- TNFRSF1A gene mutant form inhibits the reaction [the compound results in increased expression of CCL2 mRNA] (PMID 21070800)
- SNX-5422 inhibits the reaction [the compound results in increased expression of CCL3 mRNA] (PMID 37914412)
- SNX-5422 inhibits the reaction [the compound results in increased expression of CCL4 mRNA] (PMID 37914412)
- SNX-5422 inhibits the reaction [the compound results in increased expression of CCR5 mRNA] (PMID 37914412)
- SNX-5422 inhibits the reaction [the compound results in increased expression of CD33 mRNA] (PMID 37914412)
- NOS2 protein affects the reaction [the compound results in increased expression of CHIL3 protein] (PMID 22446026)
- SNX-5422 inhibits the reaction [the compound results in increased expression of CHIL3 mRNA] (PMID 37914412)
- TNFRSF1A gene mutant form inhibits the reaction [the compound results in increased expression of CHIL3 protein] (PMID 21070800)
- SNX-5422 inhibits the reaction [the compound results in increased expression of CSF3 mRNA] (PMID 37914412)
- 2-(1,3-dimethyl-2,6-dioxo-1,2,3,6-tetrahydro-7H-purin-7-yl)-N-(4-isopropylphenyl)acetamide inhibits the reaction [the compound results in increased expression of CXCL1 protein] (PMID 29535050)
- SNX-5422 inhibits the reaction [the compound results in increased expression of CXCL1 mRNA] (PMID 37914412)
- hydrazine inhibits the reaction [the compound results in increased expression of CXCL10 mRNA] (PMID 32142722)
- SNX-5422 inhibits the reaction [the compound results in increased expression of CXCL2 mRNA] (PMID 37914412)
- SNX-5422 inhibits the reaction [the compound results in increased expression of CXCL3 mRNA] (PMID 37914412)
- SNX-5422 inhibits the reaction [the compound results in increased expression of CXCL5 mRNA] (PMID 37914412)
- des-aspartate-angiotensin I inhibits the reaction [the compound results in increased expression of CYBB protein] (PMID 21061449)
- SNX-5422 inhibits the reaction [the compound results in increased expression of FOS mRNA] (PMID 37914412)
- Acetylcysteine inhibits the reaction [the compound results in decreased expression of GJB1 mRNA] (PMID 32142722)
- Glutathione inhibits the reaction [the compound results in increased phosphorylation of H2AX protein] (PMID 21722719)
- Filipin inhibits the reaction [the compound results in increased expression of HSPB1 protein] (PMID 21457723)
- methyl-beta-cyclodextrin inhibits the reaction [the compound results in increased expression of HSPB1 protein] (PMID 21457723)
- pyrazolanthrone inhibits the reaction [the compound results in increased expression of HSPB1 protein] (PMID 21457723)
- SB 203580 inhibits the reaction [the compound results in increased expression of HSPB1 protein] (PMID 21457723)
- des-aspartate-angiotensin I inhibits the reaction [the compound results in increased expression of ICAM1 protein] (PMID 21061449)
- NG-Nitroarginine Methyl Ester inhibits the reaction [the compound results in increased expression of IL1A mRNA] (PMID 32142722)
- 2-(1,3-dimethyl-2,6-dioxo-1,2,3,6-tetrahydro-7H-purin-7-yl)-N-(4-isopropylphenyl)acetamide inhibits the reaction [the compound results in increased expression of IL1B protein] (PMID 29535050)
- A 967079 inhibits the reaction [the compound results in increased expression of IL1B protein] (PMID 29535050)
- MK-8825 inhibits the reaction [the compound results in increased expression of IL1B protein] (PMID 29535050)
- SNX-5422 inhibits the reaction [the compound results in increased expression of IL6 mRNA] (PMID 37914412)
- SNX-5422 inhibits the reaction [the compound results in increased expression of IL6 protein] (PMID 37914412)
- tanespimycin inhibits the reaction [the compound results in increased expression of IL6 protein] (PMID 37914412)
- NOS2 protein affects the reaction [the compound results in increased expression of LCN2 protein] (PMID 22446026)
- SB 203580 inhibits the reaction [the compound results in increased expression of LTA4H mRNA] (PMID 20382172)
- SB 203580 inhibits the reaction [the compound results in increased expression of LTC4S mRNA] (PMID 20382172)
- SNX-5422 inhibits the reaction [the compound results in increased expression of MMP13 mRNA] (PMID 37914412)
- 2-(1,3-dimethyl-2,6-dioxo-1,2,3,6-tetrahydro-7H-purin-7-yl)-N-(4-isopropylphenyl)acetamide inhibits the reaction [the compound results in increased expression of MMP9 protein] (PMID 29535050)
- A 967079 inhibits the reaction [the compound results in increased expression of MMP9 protein] (PMID 29535050)
- Glutathione inhibits the reaction [the compound results in increased expression of MMP9 protein] (PMID 21722719)
- MK-8825 inhibits the reaction [the compound results in increased expression of MMP9 protein] (PMID 29535050)
- MPG protein results in increased susceptibility to the compound (PMID 17292678)
- des-aspartate-angiotensin I inhibits the reaction [the compound results in increased expression of MPO protein] (PMID 21061449)
- SNX-5422 inhibits the reaction [the compound results in increased expression of MRC1 mRNA] (PMID 37914412)
- SNX-5422 inhibits the reaction [the compound results in increased expression of MSR1 mRNA] (PMID 37914412)
- SNX-5422 inhibits the reaction [the compound results in increased expression of NLRP3 mRNA] (PMID 37914412)
- SNX-5422 inhibits the reaction [the compound results in increased expression of NLRP3 protein] (PMID 37914412)
- tanespimycin inhibits the reaction [the compound results in increased expression of NLRP3 protein] (PMID 37914412)
- [the compound co-treated with NOS2 protein mutant form] results in increased expression of TNF mRNA (PMID 22446026)
- the compound inhibits the reaction [Lipopolysaccharides results in increased expression of NOS2 protein] (PMID 17137498, 18570648)
- Glutathione inhibits the reaction [the compound results in increased expression of NOS2 protein] (PMID 21722719)
- NOS2 protein affects the reaction [the compound affects the susceptibility to Methacholine Chloride] (PMID 22446026)
- NOS2 protein affects the reaction [the compound results in increased expression of PTGS2 mRNA] (PMID 22446026)
- NOS2 protein affects the reaction [the compound results in increased expression of PTGS2 protein] (PMID 22446026)
- NOS2 protein affects the susceptibility to the compound (PMID 22446026)
- [NOS2 protein results in increased chemical synthesis of Reactive Nitrogen Species] which affects the susceptibility to the compound (PMID 22446026)
- TNFRSF1A gene mutant form inhibits the reaction [the compound results in increased expression of NOS2 mRNA] (PMID 21070800)
- hydrazine inhibits the reaction [the compound results in decreased expression of OGG1 mRNA] (PMID 32142722)
- NG-Nitroarginine Methyl Ester inhibits the reaction [the compound results in decreased expression of PANX3 mRNA] (PMID 32142722)
- des-aspartate-angiotensin I inhibits the reaction [the compound results in increased expression of PDPN protein] (PMID 21061449)
- SNX-5422 inhibits the reaction [the compound results in increased expression of PLAUR mRNA] (PMID 37914412)
- pyrazolanthrone affects the reaction [the compound results in increased expression of PTGDS mRNA] (PMID 20382172)
- SB 203580 inhibits the reaction [the compound results in increased expression of PTGDS mRNA] (PMID 20382172)
- SB 203580 inhibits the reaction [the compound results in increased expression of PTGES2 mRNA] (PMID 20382172)
- Glutathione inhibits the reaction [the compound results in increased expression of PTGS2 protein] (PMID 21722719)
- SB 203580 inhibits the reaction [the compound results in increased expression of PTGS2 mRNA] (PMID 20382172)
- SNX-5422 inhibits the reaction [the compound results in increased expression of PTGS2 mRNA] (PMID 37914412)
- TNFRSF1A gene mutant form inhibits the reaction [the compound results in increased expression of PTGS2 mRNA] (PMID 21070800)
- TNFRSF1A gene mutant form inhibits the reaction [the compound results in increased expression of PTGS2 protein] (PMID 21070800)
- TNFRSF1A gene mutant form inhibits the reaction [the compound results in increased expression of SOD1 mRNA] (PMID 21070800)
- TNFRSF1A gene mutant form inhibits the reaction [the compound results in increased expression of SOD1 protein] (PMID 21070800)
- TNFRSF1A gene mutant form inhibits the reaction [the compound results in increased expression of SOD2 mRNA] (PMID 21070800)
- TNFRSF1A gene mutant form inhibits the reaction [the compound results in increased expression of SOD2 protein] (PMID 21070800)
- SNX-5422 inhibits the reaction [the compound results in increased expression of TIMP1 mRNA] (PMID 37914412)
- Acetylcysteine inhibits the reaction [the compound results in increased expression of TNF mRNA] (PMID 32142722)
- TNFRSF1A protein results in increased susceptibility to the compound (PMID 21070800)
- SNX-5422 inhibits the reaction [the compound results in increased expression of TNFSF11 mRNA] (PMID 37914412)

Effects on cell and tissue processes:
- the compound results in increased apoptotic process, in Skin (PMID 37914412)
- SNX-5422 inhibits the reaction [the compound results in increased apoptotic process], in Skin (PMID 37914412)
- tanespimycin inhibits the reaction [the compound results in increased apoptotic process], in Skin (PMID 37914412)
- the compound results in increased leukocyte migration involved in inflammatory response, in Ear, Skin (PMID 29535050)
- the compound results in increased leukocyte migration involved in inflammatory response, in Skin (PMID 37914412)
- SNX-5422 inhibits the reaction [the compound results in increased leukocyte migration involved in inflammatory response], in Skin (PMID 37914412)
- tanespimycin inhibits the reaction [the compound results in increased leukocyte migration involved in inflammatory response], in Skin (PMID 37914412)
- the compound affects metabolic process, in Plasma (PMID 34534560)
- [the compound affects metabolic process] which affects the abundance of Cystathionine, in Plasma (PMID 34534560)
- [the compound affects metabolic process] which affects the abundance of Disaccharides, in Plasma (PMID 34534560)
- [the compound affects metabolic process] which results in decreased abundance of Adenosine, in Plasma (PMID 34534560)
- [the compound affects metabolic process] which results in decreased abundance of Aminohippuric Acids, in Plasma (PMID 34534560)
- [the compound affects metabolic process] which results in decreased abundance of Anserine, in Plasma (PMID 34534560)
- [the compound affects metabolic process] which results in decreased abundance of Arginine, in Plasma (PMID 34534560)
- [the compound affects metabolic process] which results in decreased abundance of Carnosine, in Plasma (PMID 34534560)
- [the compound affects metabolic process] which results in decreased abundance of Corticosterone, in Plasma (PMID 34534560)
- [the compound affects metabolic process] which results in decreased abundance of Deoxyuridine, in Plasma (PMID 34534560)
- [the compound affects metabolic process] which results in decreased abundance of gamma-guanidinobutyric acid, in Plasma (PMID 34534560)
- [the compound affects metabolic process] which results in decreased abundance of glutaconic acid, in Plasma (PMID 34534560)
- [the compound affects metabolic process] which results in decreased abundance of Hydroxylysine, in Plasma (PMID 34534560)
- [the compound affects metabolic process] which results in decreased abundance of Methylhistidines, in Plasma (PMID 34534560)
- [the compound affects metabolic process] which results in decreased abundance of Quinic Acid, in Plasma (PMID 34534560)
- [the compound affects metabolic process] which results in decreased abundance of Raffinose, in Plasma (PMID 34534560)
- [the compound affects metabolic process] which results in decreased abundance of sphingosine 1-phosphate, in Plasma (PMID 34534560)
- [the compound affects metabolic process] which results in decreased abundance of Thymine, in Plasma (PMID 34534560)
- [the compound affects metabolic process] which results in decreased abundance of Urocanic Acid, in Plasma (PMID 34534560)
- [the compound affects metabolic process] which results in increased abundance of 13-hydroxy-9,11-octadecadienoic acid, in Plasma (PMID 34534560)
- [the compound affects metabolic process] which results in increased abundance of 5-methyldeoxycytidine, in Plasma (PMID 34534560)
- [the compound affects metabolic process] which results in increased abundance of 8,11,14-Eicosatrienoic Acid analog, in Plasma (PMID 34534560)
- [the compound affects metabolic process] which results in increased abundance of aceglutamide, in Plasma (PMID 34534560)
- [the compound affects metabolic process] which results in increased abundance of Aminobutyrates, in Plasma (PMID 34534560)
- [the compound affects metabolic process] which results in increased abundance of Aspartic Acid, in Plasma (PMID 34534560)
- [the compound affects metabolic process] which results in increased abundance of azelaic acid, in Plasma (PMID 34534560)
- [the compound affects metabolic process] which results in increased abundance of Benzyl Alcohol, in Plasma (PMID 34534560)
- [the compound affects metabolic process] which results in increased abundance of Carnosine, in Plasma (PMID 34534560)
- [the compound affects metabolic process] which results in increased abundance of Cholic Acid, in Plasma (PMID 34534560)
- [the compound affects metabolic process] which results in increased abundance of Creatine, in Plasma (PMID 34534560)
- [the compound affects metabolic process] which results in increased abundance of Cyclic AMP, in Plasma (PMID 34534560)
- [the compound affects metabolic process] which results in increased abundance of Eicosapentaenoic Acid, in Plasma (PMID 34534560)
- [the compound affects metabolic process] which results in increased abundance of galactonic acid, in Plasma (PMID 34534560)
- [the compound affects metabolic process] which results in increased abundance of gamma-Linolenic Acid, in Plasma (PMID 34534560)
- [the compound affects metabolic process] which results in increased abundance of Glucaric Acid, in Plasma (PMID 34534560)
- [the compound affects metabolic process] which results in increased abundance of Glutamic Acid, in Plasma (PMID 34534560)
- [the compound affects metabolic process] which results in increased abundance of Glutathione Disulfide, in Plasma (PMID 34534560)
- [the compound affects metabolic process] which results in increased abundance of Glycerylphosphorylcholine, in Plasma (PMID 34534560)
- [the compound affects metabolic process] which results in increased abundance of guanidinosuccinic acid, in Plasma (PMID 34534560)
- [the compound affects metabolic process] which results in increased abundance of Guanosine Monophosphate, in Plasma (PMID 34534560)
- [the compound affects metabolic process] which results in increased abundance of Histidinol, in Plasma (PMID 34534560)
- [the compound affects metabolic process] which results in increased abundance of isobutyric acid, in Plasma (PMID 34534560)
- [the compound affects metabolic process] which results in increased abundance of Medroxyprogesterone, in Plasma (PMID 34534560)
- [the compound affects metabolic process] which results in increased abundance of Muramic Acids, in Plasma (PMID 34534560)
- [the compound affects metabolic process] which results in increased abundance of Myristic Acid, in Plasma (PMID 34534560)
- [the compound affects metabolic process] which results in increased abundance of N-acetylasparagine, in Plasma (PMID 34534560)
- [the compound affects metabolic process] which results in increased abundance of N-acetylaspartate, in Plasma (PMID 34534560)
- [the compound affects metabolic process] which results in increased abundance of N-acetylglutamic acid, in Plasma (PMID 34534560)
- [the compound affects metabolic process] which results in increased abundance of N-acetylvaline, in Plasma (PMID 34534560)
- [the compound affects metabolic process] which results in increased abundance of N-glycolylneuraminic acid, in Plasma (PMID 34534560)
- [the compound affects metabolic process] which results in increased abundance of Niacinamide, in Plasma (PMID 34534560)
- [the compound affects metabolic process] which results in increased abundance of N-isobutyrylglycine, in Plasma (PMID 34534560)
- [the compound affects metabolic process] which results in increased abundance of Pentosephosphates, in Plasma (PMID 34534560)
- [the compound affects metabolic process] which results in increased abundance of Phosphoenolpyruvate, in Plasma (PMID 34534560)
- [the compound affects metabolic process] which results in increased abundance of phosphorylethanolamine, in Plasma (PMID 34534560)
- [the compound affects metabolic process] which results in increased abundance of Phosphoserine, in Plasma (PMID 34534560)
- [the compound affects metabolic process] which results in increased abundance of Pyridoxic Acid, in Plasma (PMID 34534560)
- [the compound affects metabolic process] which results in increased abundance of sedoheptulose 7-phosphate, in Plasma (PMID 34534560)
- [the compound affects metabolic process] which results in increased abundance of Serotonin, in Plasma (PMID 34534560)
- [the compound affects metabolic process] which results in increased abundance of stachyose, in Plasma (PMID 34534560)
- [the compound affects metabolic process] which results in increased abundance of Succinic Acid, in Plasma (PMID 34534560)
- [the compound affects metabolic process] which results in increased abundance of Taurine, in Plasma (PMID 34534560)
- [the compound affects metabolic process] which results in increased abundance of Taurocholic Acid, in Plasma (PMID 34534560)
- [the compound affects metabolic process] which results in increased abundance of Taurodeoxycholic Acid, in Plasma (PMID 34534560)
- [the compound affects metabolic process] which results in increased abundance of Uridine, in Plasma (PMID 34534560)
- [the compound affects metabolic process] which results in increased abundance of Uridine Diphosphate Galactose, in Plasma (PMID 34534560)
- [the compound affects metabolic process] which results in increased abundance of Uridine Diphosphate N-Acetylglucosamine, in Plasma (PMID 34534560)
- [the compound affects metabolic process] which results in increased abundance of Uridine Monophosphate, in Plasma (PMID 34534560)
- [the compound affects metabolic process] which results in increased abundance of Xanthine, in Plasma (PMID 34534560)
- [the compound affects metabolic process] which results in increased abundance of xanthosine, in Plasma (PMID 34534560)
- the compound results in increased negative regulation of superoxide dismutase activity, in Skin (PMID 32142722)
- the compound results in increased negative regulation of superoxide dismutase activity, in Epidermal Cells, Cell Line (PMID 32142722)
- NG-Nitroarginine Methyl Ester inhibits the reaction [the compound results in increased negative regulation of superoxide dismutase activity], in Epidermal Cells, Cell Line (PMID 32142722)
- the compound results in increased positive regulation of apoptotic DNA fragmentation, in Epidermal Cells, Cell Line (PMID 32142722)
- the compound results in increased positive regulation of neutrophil extravasation, in Lung (PMID 21061449)
- des-aspartate-angiotensin I inhibits the reaction [the compound results in increased positive regulation of neutrophil extravasation], in Lung (PMID 21061449)
- the compound results in increased positive regulation of reactive oxygen species biosynthetic process, in Epidermal Cells, Cell Line, Mitochondria (PMID 32142722)
- the compound results in increased positive regulation of strand invasion, in Epidermal Cells, Cell Line (PMID 32142722)
- the compound results in increased positive regulation of superoxide anion generation, in Lung (PMID 21061449)
- des-aspartate-angiotensin I inhibits the reaction [the compound results in increased positive regulation of superoxide anion generation], in Lung (PMID 21061449)
- the compound results in increased prostaglandin metabolic process, in Lung (PMID 21061449)
- [the compound results in increased prostaglandin metabolic process] which results in decreased secretion of Epoprostenol metabolite, in Lung (PMID 21061449)
- [the compound results in increased prostaglandin metabolic process] which results in increased secretion of Dinoprostone, in Lung (PMID 21061449)
- [des-aspartate-angiotensin I co-treated with the compound] results in increased prostaglandin metabolic process, in Lung (PMID 21061449)
- [[des-aspartate-angiotensin I co-treated with the compound] results in increased prostaglandin metabolic process] which results in increased secretion of Epoprostenol metabolite, in Lung (PMID 21061449)
- des-aspartate-angiotensin I promotes the reaction [the compound results in increased prostaglandin metabolic process], in Lung (PMID 21061449)
- des-aspartate-angiotensin I promotes the reaction [[the compound results in increased prostaglandin metabolic process] which results in increased secretion of Dinoprostone], in Lung (PMID 21061449)
- [[Diclofenac binds to Cholinesterase Inhibitors] which results in decreased response to toxic substance] which results in decreased susceptibility to the compound, in Ear, Skin (PMID 21319177)
- [Diclofenac results in decreased response to toxic substance] which results in decreased susceptibility to the compound, in Ear, Skin (PMID 21319177)
- [[Ibuprofen binds to Neostigmine analog] which results in decreased response to toxic substance] which results in decreased susceptibility to the compound, in Ear, Skin (PMID 21319177)
- [[Ibuprofen binds to Pyridostigmine Bromide analog] which results in decreased response to toxic substance] which results in decreased susceptibility to the compound, in Ear, Skin (PMID 21319177)
- [[Indomethacin binds to Cholinesterase Inhibitors] which results in decreased response to toxic substance] which results in decreased susceptibility to the compound, in Ear, Skin (PMID 21319177)
- [[Indomethacin binds to Neostigmine analog] which results in decreased response to toxic substance] which results in decreased susceptibility to the compound, in Ear, Skin (PMID 21319177)
- [Losartan results in decreased response to toxic substance] which results in decreased susceptibility to the compound, in Lung (PMID 21061449)
- [[Naproxen binds to Cholinesterase Inhibitors] which results in decreased response to toxic substance] which results in decreased susceptibility to the compound, in Ear, Skin (PMID 21319177)
- [[Naproxen binds to Galantamine] which results in decreased response to toxic substance] which results in decreased susceptibility to the compound, in Ear, Skin (PMID 21319177)

Compound: 2-chloroethyl ethyl sulfide (MeSH C031278)
